Transport, Endoplasmic Reticular in Mus musculus
Subsystem of iMM1415, a genome-scale metabolic model of Mus musculus. It holds 102 reactions and 5 genes.

1. 11-deoxycortisol intracellular transport
   11docrtsl c [cytosol] <-> 11docrtsl c [endoplasmic reticulum]

2. 11-deoxycorticosterone intracellular transport
   11-Deoxycorticosterone [cytosol] <-> 11-Deoxycorticosterone [endoplasmic reticulum]

3. 4-methylpentanal transport (ER)
   4-Methylpentanal [cytosol] <-> 4-Methylpentanal [endoplasmic reticulum]

4. Hydroxylated testosterone transport
   6 beta hydroxy testosterone [cytosol] <-> 6 beta hydroxy testosterone [endoplasmic reticulum]

5. Glucuronidated compound transport
   5alpha-Dihydrotestosterone glucuronide [cytosol] <-> 5alpha-Dihydrotestosterone glucuronide [endoplasmic reticulum]

6. 5 alpha dihydrotesterone intracellular transport
   5alpha-Dihydrotestosterone [endoplasmic reticulum] <-> 5alpha-Dihydrotestosterone [cytosol]

7. Cholesterol precursor intracellular transport
   Cholesta-5,7-dien-3beta-ol [endoplasmic reticulum] <-> Cholesta-5,7-dien-3beta-ol [cytosol]

8. Acetaldehyde reversible transport (ER)
   Acetaldehyde [endoplasmic reticulum] <-> Acetaldehyde [cytosol]

9. Acetyl-coa transport
   Acetyl-CoA [cytosol] <-> Acetyl-CoA [endoplasmic reticulum]
   Genes: Slc33a1

10. S-Adenosyl-L-methionine intracellular diffusion
   S-Adenosyl-L-methionine [cytosol] <-> S-Adenosyl-L-methionine [endoplasmic reticulum]

11. AMP transporter, endoplasmic reticulum
   AMP C10H12N5O7P [cytosol] <-> AMP C10H12N5O7P [endoplasmic reticulum]

12. Glucuronidated compound transport (ER)
   Androsterone glucuronide [cytosol] <-> Androsterone glucuronide [endoplasmic reticulum]

13. Androsterone intracellular transport
   Andrstrn c [endoplasmic reticulum] <-> Andrstrn c [cytosol]

14. Glucuronidated compound transport
   Etiocholan-3alpha-ol-17-one 3-glucuronide [cytosol] <-> Etiocholan-3alpha-ol-17-one 3-glucuronide [endoplasmic reticulum]

15. Intracellular transport
   Arachidonic acid [cytosol] <-> Arachidonic acid [endoplasmic reticulum]

16. S-Adenosyl-L-homocysteine intracellular diffusion
   S-Adenosyl-L-homocysteine [cytosol] <-> S-Adenosyl-L-homocysteine [endoplasmic reticulum]

17. Asn-X-Ser/Thr transport (from ER to lysosome)
   Asn X Ser FSLASH Thr l [endoplasmic reticulum] <-> Asn X Ser FSLASH Thr l [lysosome]

18. Glucuronidated compound transport
   Bilirubin beta-diglucuronide [cytosol] <-> Bilirubin beta-diglucuronide [endoplasmic reticulum]

19. Ceramide transport protein
   Ceramide (homo sapiens) [cytosol] <-> Ceramide (homo sapiens) [endoplasmic reticulum]
   Genes: Cert1

20. Ceramide transport protein
   Glucocerebroside (homo sapiens) [cytosol] <-> Glucocerebroside (homo sapiens) [endoplasmic reticulum]
   Genes: Cert1

21. Choline intracellular transport
   Choline C5H14NO [endoplasmic reticulum] <-> Choline C5H14NO [cytosol]

22. CO2 endoplasmic reticular transport via diffusion
   CO2 [cytosol] <-> CO2 [endoplasmic reticulum]

23. Diacylglycerol ER export
   Diacylglycerol (homo sapiens) [endoplasmic reticulum] -> Diacylglycerol (homo sapiens) [cytosol]

24. Xenobiotic transport
   Hydroxylated ebastine [endoplasmic reticulum] <-> Hydroxylated ebastine [cytosol]

25. Xenobiotic transport
   Ebastine c [endoplasmic reticulum] <-> Ebastine c [cytosol]

26. Glucuronidated compound transport
   17beta-estradiol 3-glucosiduronic acid [cytosol] <-> 17beta-estradiol 3-glucosiduronic acid [endoplasmic reticulum]

27. Estradiol intracellular transport
   Estradiol c [endoplasmic reticulum] <-> Estradiol c [cytosol]

28. Glucuronidated compound transport
   16-Glucuronide-estriol [cytosol] <-> 16-Glucuronide-estriol [endoplasmic reticulum]

29. Estriol intracellular transport
   Estriol c [endoplasmic reticulum] <-> Estriol c [cytosol]

30. Glucuronidated compound transport
   Estrone 3-glucosiduronic acid [cytosol] <-> Estrone 3-glucosiduronic acid [endoplasmic reticulum]

31. Estrone intracellular transport
   Estrone cytosol [endoplasmic reticulum] <-> Estrone cytosol [cytosol]

32. ADP/ATP transporter, endoplasmic reticulum, EC 2.7.4.6
   ADP C10H12N5O10P2 [endoplasmic reticulum] + ATP C10H12N5O13P3 [cytosol] <-> ADP C10H12N5O10P2 [cytosol] + ATP C10H12N5O13P3 [endoplasmic reticulum]

33. AMP/ATP transporter, endoplasmic reticulum
   AMP C10H12N5O7P [endoplasmic reticulum] + ATP C10H12N5O13P3 [cytosol] <-> AMP C10H12N5O7P [cytosol] + ATP C10H12N5O13P3 [endoplasmic reticulum]

34. Glucuronidated compound transport
   Bilirubin monoglucuronide [cytosol] <-> Bilirubin monoglucuronide [endoplasmic reticulum]

35. Lipid, flip-flop intracellular transport
   Bilirubin cytosol [cytosol] <-> Bilirubin cytosol [endoplasmic reticulum]

36. Benzene transporter, endoplasmic reticulum
   Benzoate [cytosol] <-> Benzoate [endoplasmic reticulum]

37. Carbamoyl phosphate transport, endoplasmic reticulum
   Carbamoyl phosphate [cytosol] + Phosphate [cytosol] + Diphosphate [cytosol] <-> Carbamoyl phosphate [endoplasmic reticulum] + Phosphate [endoplasmic reticulum] + Diphosphate [endoplasmic reticulum]

38. COA transporter, endoplasmic reticulum
   CoA [cytosol] <-> CoA [endoplasmic reticulum]

39. Cortisol intracellular transport
   Crtsl c [cytosol] <-> Crtsl c [endoplasmic reticulum]

40. Corticosterone intracellular transport
   Corticosterone [cytosol] <-> Corticosterone [endoplasmic reticulum]

41. Dehydroepiandrosterone transport
   Dehydroepiandrosterone [endoplasmic reticulum] <-> Dehydroepiandrosterone [cytosol]

42. FADH2 transporter, endoplasmic reticulum
   FADH2 [cytosol] -> FADH2 [endoplasmic reticulum]

43. FAD transporter, endoplasmic reticulum
   FAD [endoplasmic reticulum] -> FAD [cytosol]

44. FOR transporter, endoplasmic reticulum
   Formate [cytosol] <-> Formate [endoplasmic reticulum]

45. Glucose 6 phosphate endoplasmic reticular transport via diffusion
   D-Glucose 6-phosphate [cytosol] <-> D-Glucose 6-phosphate [endoplasmic reticulum]
   Genes: Slc37a4

46. Glucosaminyl-acylphosphatidylinositol ER flippase
   Glucosaminyl-acylphosphatidylinositol [cytosol] -> Glucosaminyl-acylphosphatidylinositol [endoplasmic reticulum]

47. Glucuronate endoplasmic reticular transport
   D-Glucuronate [cytosol] -> D-Glucuronate [endoplasmic reticulum]

48. Glucose transport, endoplasmic reticulum
   D-Glucose [cytosol] <-> D-Glucose [endoplasmic reticulum]

49. D-glucurono-6,3-lactone transport, endoplasmic reticulum
   D-glucurono-6,3-lactone [cytosol] <-> D-glucurono-6,3-lactone [endoplasmic reticulum]

50. Intracellular transport
   L-Glutamate [cytosol] <-> L-Glutamate [endoplasmic reticulum]

51. Glutathione transport via diffusion
   Reduced glutathione [cytosol] <-> Reduced glutathione [endoplasmic reticulum]

52. Gulonolactone endoplasmic reticular transport
   L-Gulono-1,4-lactone [cytosol] -> L-Gulono-1,4-lactone [endoplasmic reticulum]

53. L-gulonate endoplasmic reticular export
   L-gulonate [endoplasmic reticulum] -> L-gulonate [cytosol]

54. H2O endoplasmic reticulum transport
   H2O [cytosol] <-> H2O [endoplasmic reticulum]

55. Palmitate ER export
   Hexadecanoate (n-C16:0) [endoplasmic reticulum] -> Hexadecanoate (n-C16:0) [cytosol]

56. Hydroxylated estrogen derivative transport
   4,17 dihydroxy estradiol [cytosol] <-> 4,17 dihydroxy estradiol [endoplasmic reticulum]

57. H transporter, endoplasmic reticulum
   H+ [cytosol] <-> H+ [endoplasmic reticulum]

58. Isopentenyl diphosphate transport (ER)
   Isopentenyl diphosphate [endoplasmic reticulum] <-> Isopentenyl diphosphate [cytosol]

59. Leukotriene intracellular transport
   Leukotriene B4(1-) [cytosol] <-> Leukotriene B4(1-) [endoplasmic reticulum]

60. Leukotriene intracellular transport
   Leukotriene D4 ER [cytosol] <-> Leukotriene D4 ER [endoplasmic reticulum]

61. Leukotriene intracellular transport
   Leukotriene A4 cytosol [cytosol] <-> Leukotriene A4 cytosol [endoplasmic reticulum]

62. Mannose efflux from endoplasmic reticulum
   D-Mannose [endoplasmic reticulum] -> D-Mannose [cytosol]

63. Methanol transporter, endoplasmic reticulum
   Methanol [cytosol] <-> Methanol [endoplasmic reticulum]

64. NADH transporter, endoplasmic reticulum
   NADH [cytosol] -> NADH [endoplasmic reticulum]

65. NADPH transporter, endoplasmic reticulum
   NADPH [cytosol] -> NADPH [endoplasmic reticulum]

66. NADP transporter, endoplasmic reticulum
   NADP+ [endoplasmic reticulum] -> NADP+ [cytosol]

67. NAD transporter, endoplasmic reticulum
   NAD+ [endoplasmic reticulum] -> NAD+ [cytosol]

68. O2  transport  endoplasmic reticulum
   O2 [cytosol] <-> O2 [endoplasmic reticulum]

69. Phosphatidylcholine scramblase
   Phosphatidylcholine (homo sapiens) [cytosol] <-> Phosphatidylcholine (homo sapiens) [endoplasmic reticulum]

70. Phosphatidate scramblase
   Phosphatidic acid (homo sapiens) [cytosol] <-> Phosphatidic acid (homo sapiens) [endoplasmic reticulum]

71. Phosphatidylethanolamine scramblase
   Phosphatidylethanolamine (homo sapiens) [cytosol] <-> Phosphatidylethanolamine (homo sapiens) [endoplasmic reticulum]

72. Diphosphate transporter, endoplasmic reticulum
   Diphosphate [cytosol] <-> Diphosphate [endoplasmic reticulum]

73. Phosphate transport, endoplasmic reticulum
   Phosphate [endoplasmic reticulum] <-> Phosphate [cytosol]
   Genes: 2544

74. Pregnenolone intracellular transport
   Prgnlone c [cytosol] <-> Prgnlone c [endoplasmic reticulum]

75. Prostaglandin I2 transport (ER)
   Prostaglandin I2 [cytosol] <-> Prostaglandin I2 [endoplasmic reticulum]

76. Phosphatidylserine scramblase
   Phosphatidylserine (homo sapiens) [cytosol] <-> Phosphatidylserine (homo sapiens) [endoplasmic reticulum]

77. Sphinganine 1 phosphate endoplasmic reticular transport
   Sphinganine 1 phosphate C18H39NO5P [cytosol] <-> Sphinganine 1 phosphate C18H39NO5P [endoplasmic reticulum]

78. Sphinganine intracellular transport
   Sphinganine C18H40NO2 [endoplasmic reticulum] <-> Sphinganine C18H40NO2 [cytosol]

79. Sphingosine intracellular transport
   Sphingosine cytosol [cytosol] <-> Sphingosine cytosol [endoplasmic reticulum]

80. Sphingosine-1-phosphate transport
   Sphingosine 1-phosphate [cytosol] <-> Sphingosine 1-phosphate [endoplasmic reticulum]

81. Trimethyl-L-lysine transport (ER to cytosol)
   N6,N6,N6-Trimethyl-L-lysine [endoplasmic reticulum] -> N6,N6,N6-Trimethyl-L-lysine [cytosol]

82. Glucuronidated compound transport
   Testosterone 3-glucosiduronic acid [cytosol] <-> Testosterone 3-glucosiduronic acid [endoplasmic reticulum]

83. Testosterone intracellular transport
   Tststerone c [endoplasmic reticulum] <-> Tststerone c [cytosol]

84. Retinoyl glucuronide efflux (13-cis) from ER
   13-cis-retinoyl glucuronide [endoplasmic reticulum] -> 13-cis-retinoyl glucuronide [cytosol]

85. Retinoyl glucuronide efflux (13-cis)
   13-cis-retinoyl glucuronide [cytosol] -> 13-cis-retinoyl glucuronide [extracellular space]

86. Retinoyl glucuronide efflux from ER
   Retinoyl glucuronide [endoplasmic reticulum] -> Retinoyl glucuronide [cytosol]

87. Thromboxane A2 intracellular transport
   Thromboxane A2 [cytosol] <-> Thromboxane A2 [endoplasmic reticulum]

88. Retinoic acid transport in ER
   Retinoate [cytosol] -> Retinoate [endoplasmic reticulum]

89. Retinoic acid transport in ER (13-cis)
   13-cis-retinoate [cytosol] -> 13-cis-retinoate [endoplasmic reticulum]

90. Lipid, flip-flop intracellular transport
   3alpha,7alpha-Dihydroxy-5beta-cholestane [cytosol] <-> 3alpha,7alpha-Dihydroxy-5beta-cholestane [endoplasmic reticulum]

91. Lipid, flip-flop intracellular transport
   7alpha-Hydroxycholest-4-en-3-one [cytosol] <-> 7alpha-Hydroxycholest-4-en-3-one [endoplasmic reticulum]

92. Lipid, flip-flop intracellular transport
   7alpha,12alpha-Dihydroxycholest-4-en-3-one [cytosol] <-> 7alpha,12alpha-Dihydroxycholest-4-en-3-one [endoplasmic reticulum]

93. Lipid, flip-flop intracellular transport
   7alpha,12alpha-Dihydroxycholest-4-en-3-one [mitochondria] <-> 7alpha,12alpha-Dihydroxycholest-4-en-3-one [endoplasmic reticulum]

94. 24 trihydroxy cholesterol transport
   7-alpha,24(S)-Dihydroxycholesterol [endoplasmic reticulum] <-> 7-alpha,24(S)-Dihydroxycholesterol [cytosol]

95. 25 trihydroxy cholesterol transport
   7-alpha,25-Dihydroxycholesterol [endoplasmic reticulum] <-> 7-alpha,25-Dihydroxycholesterol [cytosol]

96. 27 trihydroxy cholesterol transport
   7-alpha,27-Dihydroxycholesterol [endoplasmic reticulum] <-> 7-alpha,27-Dihydroxycholesterol [cytosol]

97. Lipid, flip-flop intracellular transport
   3alpha,7alpha,12alpha-Trihydroxy-5beta-cholestane [cytosol] <-> 3alpha,7alpha,12alpha-Trihydroxy-5beta-cholestane [endoplasmic reticulum]

98. UDPGlcA endoplasmic reticulum transport via UMP antiport
   UDP-D-glucuronate [endoplasmic reticulum] + UMP C9H11N2O9P [cytosol] <-> UDP-D-glucuronate [cytosol] + UMP C9H11N2O9P [endoplasmic reticulum]
   Genes: Slc35d1

99. UDP-Glc endoplasmic reticulum transport via CMP antiport
   UDPglucose [cytosol] + UMP C9H11N2O9P [endoplasmic reticulum] <-> UDPglucose [endoplasmic reticulum] + UMP C9H11N2O9P [cytosol]

100. UDP-Xyl endoplasmic reticular transport via CMP antiport
   UDP-D-xylose [cytosol] + UMP C9H11N2O9P [endoplasmic reticulum] <-> UDP-D-xylose [endoplasmic reticulum] + UMP C9H11N2O9P [cytosol]

101. UDP-GalNAc endoplasmic reticulum transport via CMP antiport
   UDP-N-acetyl-D-galactosamine [cytosol] + UMP C9H11N2O9P [endoplasmic reticulum] <-> UDP-N-acetyl-D-galactosamine [endoplasmic reticulum] + UMP C9H11N2O9P [cytosol]
   Genes: Slc35d1

102. UMP transport (ER)
   UMP C9H11N2O9P [cytosol] <-> UMP C9H11N2O9P [endoplasmic reticulum]